1-(11Z,14Z-eicosadienoyl)-2-(9Z,12Z-octadecadienoyl)-sn-glycero-3-phosphocholine (cpd25212) in ModelSEED biochemistry

formula C46H84NO8P, charge 0, mass 809.0; SMILES CCCCC/C=C\C/C=C\CCCCCCCCCC(=O)OC[C@H](COP(=O)([O-])OCC[N+](C)(C)C)OC(=O)CCCCCCC/C=C\C/C=C\CCCCC; InChIKey ZPAYLLVKQCNXOK-JEHIXBSSSA-N

Synonyms: 1-(11Z,14Z-icosadienoyl)-2-(9Z,12Z-octadecadienoyl)-sn-glycero-3-phosphocholine; 1-20:2-2-18:2-phosphatidylcholine; 20:2-18:2-PC; phosphatidylcholine (1-20:2-2-18:2)

MetaCyc CPD-8375

Formed in:
- H2O [inside] + ATP [inside] + 1-(11Z,14Z-eicosadienoyl)-2-(9Z,12Z-octadecadienoyl)-sn-glycero-3-phosphocholine [inside] => ADP [inside] + Phosphate [inside] + H+ [inside] + 1-(11Z,14Z-eicosadienoyl)-2-(9Z,12Z-octadecadienoyl)-sn-glycero-3-phosphocholine [outside] (rxn18303, EC 3.6.3.1)